Organism: Pseudomonas aeruginosa PAO1
Source: PAMDB

Reactions of these enzymes among the pathway's metabolites:
1. L-Methionine + Water + Adenosine triphosphate => Phosphate + Pyrophosphate + S-adenosyl-L-methionine; enzyme: S-adenosylmethionine synthase (metK)

Proteins:
S-adenosylmethionine synthase (metK, PA0546)

Metabolites:
H2O; L-methionine; ATP; phosphate; diphosphate; S-adenosyl-L-methionine

Pathway: S-adenosyl-L-methionine biosynthesis (SAM-PWY)